Organism: Burkholderia mallei (strain NCTC 10247)

Sub-pathway: riboflavin from 2-hydroxy-3-oxobutyl phosphate and 5-amino-6-(D-ribitylamino)uracil
Step 1 of 2: 6,7-dimethyl-8-ribityllumazine synthase, gene ribH (BMA10247_2017), UniProt A3MMR3, EC 2.5.1.78
  (2S)-2-hydroxy-3-oxobutyl phosphate + 5-amino-6-(D-ribitylamino)uracil = 6,7-dimethyl-8-(1-D-ribityl)lumazine + phosphate + 2 H2O + H(+) [RHEA:26152]
  Function: Catalyzes the formation of 6,7-dimethyl-8-ribityllumazine by condensation of 5-amino-6-(D-ribitylamino)uracil with 3,4-dihydroxy-2-butanone 4-phosphate. This is the penultimate step in the biosynthesis of riboflavin.
  Evidence for the pathway: by sequence model

Pathway: riboflavin biosynthesis (cofactor biosynthesis) in Burkholderia mallei (strain NCTC 10247).
